Sarcomatoid Renal Cell Carcinoma
Organism: Homo sapiens
Source: DisGeNet, disease

Members (124):
ACHE, ACY1, AHNAK, AKAP13, ALAD, ALDH1A1, ALK, ANXA4, AP5M1, APAF1, APRT, ASB15, BAP1, BCHE, BIRC5, BIRC7, BTG3, CAPG, CARD11, CASP2, CNN2, CPQ, CRABP1, CRADD, CRYAB, CSMD3, CTSB, CTSD, CUL7, DAPK1, DNHD1, EEF2, ELOC, EPAS1, ERBB2, FAAH2, FAM111B, FLCN, FLT1, FMN2, FPGT, GJB1, GRB7, GSTM1, GSTP1, GSTT1, HARS1, HNF1A, HNF1B, HSPA9
HSPB1, HSPD1, IFNA2, IL13, IL4R, IL6, IL6R, KCNMA1, KDM5C, KEAP1, KRT32, KRT7, KRT8, L1CAM, LDHB, LMAN2L, LRP1B, LRRK2, M6PR, MET, MITF, MLLT10, MSGN1, MTOR, MUC4, NAV3, NDRG1, NF2, NLRP12, OGG1, OR4C13, PAK1, PBRM1, PDHB, PDXDC1, PEBP1, PGK1, PIDD1, PIK3CA, PNKD, POMC, PRAME, PRCC, PTEN, PTGS2, PVALB, RELA, RNF139, RPL14, RYR1
SCARB1, SETD2, SFRP2, SHANK1, SLC2A1, SLC49A4, SLC5A3, SOD2, SPTBN4, SYNE2, TAGLN2, TET2, TFE3, TGM2, TNFSF10, TP53, TSC1, UNC5C, VHL, VMO1, YIPF3, ZNF536, ZNF765, ZNF804A